Reaction: UDP-N-acetyl-alpha-D-galactosamine (MNXM1100890) + Protein serine (MNXM728739) = UDP (MNXM1102128) + N-Acetyl-alpha-D-galactosaminyl-polypeptide (MNXM7559)
Not balanced or not checked.

The same reaction in each source database:
- BiGG: Protein-linked serine residue (glycosaminoglycan attachment site) + UDP-N-acetyl-D-galactosamine = Tn antigen g + H+ + UDP C9H11N2O12P2

Names: Alpha-N-Acetylgalactosaminidase

Source identifiers: BiGG HMR_7469
MetaNetX MNXR158851
